Curated chemical-gene interactions, Comparative Toxicogenomics Database (part 3 of 11)
Organism: Mus musculus

- ESR2 protein affects the reaction [the compound results in increased activity of CASP3 protein] (PMID 27581038)
- MK 2206 inhibits the reaction [AKT activator SC79 inhibits the reaction [the compound results in increased cleavage of CASP3 protein]] (PMID 30952838)
- NFE2L2 protein affects the reaction [the compound results in increased activity of CASP3 protein] (PMID 30910607)
- Nimodipine inhibits the reaction [the compound results in increased expression of CASP3 protein] (PMID 30776390, 33336902)
- [bisphenol A co-treated with Diethylhexyl Phthalate co-treated with the compound co-treated with butylbenzyl phthalate co-treated with diethyl phthalate co-treated with di-n-octyl phthalate co-treated with diisodecyl phthalate co-treated with diisononyl phthalate] results in increased expression of CASP8 protein (PMID 35739755)
- [bisphenol A co-treated with Diethylhexyl Phthalate co-treated with diethyl phthalate co-treated with diisononyl phthalate co-treated with di-n-octyl phthalate co-treated with the compound co-treated with butylbenzyl phthalate co-treated with diisodecyl phthalate] results in increased expression of CASP8 protein (PMID 37364641)
- the compound promotes the reaction [Diethylhexyl Phthalate results in increased expression of CASP8 protein] (PMID 33091774)
- [Diethylhexyl Phthalate co-treated with the compound] results in increased expression of CASP8 mRNA (PMID 33091774)
- [diethyl phthalate co-treated with the compound co-treated with diisobutyl phthalate co-treated with Diethylhexyl Phthalate co-treated with butylbenzyl phthalate co-treated with diisononyl phthalate] results in decreased expression of CASP8 mRNA (PMID 39947446)
- [diethyl phthalate co-treated with Diethylhexyl Phthalate co-treated with the compound co-treated with diisononyl phthalate co-treated with diisobutyl phthalate co-treated with butylbenzyl phthalate] results in decreased expression of CASP8 mRNA (PMID 28013214)
- alpha-Tocopherol inhibits the reaction [the compound results in increased expression of CASP9 protein] (PMID 31712109)
- [bisphenol A co-treated with Diethylhexyl Phthalate co-treated with the compound co-treated with butylbenzyl phthalate co-treated with diethyl phthalate co-treated with di-n-octyl phthalate co-treated with diisodecyl phthalate co-treated with diisononyl phthalate] results in increased expression of CASP9 protein (PMID 35739755)
- Curcumin inhibits the reaction [the compound results in increased expression of CASP9 protein] (PMID 31712109, 33729022)
- [the compound co-treated with Diethylhexyl Phthalate] results in increased expression of CASP9 protein (PMID 33091774)
- the compound promotes the reaction [Diethylhexyl Phthalate results in increased cleavage of CASP9 protein] (PMID 33091774)
- the compound promotes the reaction [Diethylhexyl Phthalate results in increased expression of CASP9 mRNA] (PMID 33091774)
- Melatonin inhibits the reaction [the compound results in increased activity of CASP9 protein] (PMID 30910607)
- NFE2L2 protein affects the reaction [the compound results in increased activity of CASP9 protein] (PMID 30910607)
- [the compound co-treated with Nanotubes, Carbon] results in increased expression of CAST protein (PMID 34864091)
- [bisphenol A co-treated with Diethylhexyl Phthalate co-treated with diethyl phthalate co-treated with diisononyl phthalate co-treated with di-n-octyl phthalate co-treated with the compound co-treated with butylbenzyl phthalate co-treated with diisodecyl phthalate] results in decreased expression of CAT mRNA (PMID 37364641)
- [diethyl phthalate co-treated with Diethylhexyl Phthalate co-treated with the compound co-treated with diisononyl phthalate co-treated with diisobutyl phthalate co-treated with butylbenzyl phthalate] results in decreased expression of CAT mRNA (PMID 28013214)
- [diethyl phthalate co-treated with Diethylhexyl Phthalate co-treated with diisononyl phthalate co-treated with the compound co-treated with diisobutyl phthalate co-treated with butylbenzyl phthalate] affects the expression of CAT mRNA (PMID 39150890)
- Melatonin inhibits the reaction [the compound results in increased activity of CAT protein] (PMID 37277016)
- [diethyl phthalate co-treated with Diethylhexyl Phthalate co-treated with diisononyl phthalate co-treated with the compound co-treated with diisobutyl phthalate co-treated with butylbenzyl phthalate] affects the expression of CBS mRNA (PMID 39150890)
- [diethyl phthalate co-treated with Diethylhexyl Phthalate co-treated with diisononyl phthalate co-treated with the compound co-treated with diisobutyl phthalate co-treated with butylbenzyl phthalate] affects the expression of CCDC3 mRNA (PMID 39150890)
- [diethyl phthalate co-treated with Diethylhexyl Phthalate co-treated with diisononyl phthalate co-treated with the compound co-treated with diisobutyl phthalate co-treated with butylbenzyl phthalate] results in increased expression of CCL12 mRNA (PMID 40323316)
- [diethyl phthalate co-treated with Diethylhexyl Phthalate co-treated with diisononyl phthalate co-treated with the compound co-treated with diisobutyl phthalate co-treated with butylbenzyl phthalate] results in increased expression of CCL17 mRNA (PMID 40323316)
- [diethyl phthalate co-treated with the compound co-treated with diisobutyl phthalate co-treated with Diethylhexyl Phthalate co-treated with butylbenzyl phthalate co-treated with diisononyl phthalate] results in increased expression of CCL2 mRNA (PMID 37021957)
- [diethyl phthalate co-treated with Diethylhexyl Phthalate co-treated with diisononyl phthalate co-treated with the compound co-treated with diisobutyl phthalate co-treated with butylbenzyl phthalate] results in increased expression of CCL2 mRNA (PMID 40323316)
- [diethyl phthalate co-treated with Diethylhexyl Phthalate co-treated with diisononyl phthalate co-treated with the compound co-treated with diisobutyl phthalate co-treated with butylbenzyl phthalate] results in increased expression of CCL21A mRNA (PMID 40323316)
- [diethyl phthalate co-treated with the compound co-treated with diisobutyl phthalate co-treated with Diethylhexyl Phthalate co-treated with butylbenzyl phthalate co-treated with diisononyl phthalate] results in increased expression of CCL5 mRNA (PMID 37021957)
- [diethyl phthalate co-treated with Diethylhexyl Phthalate co-treated with diisononyl phthalate co-treated with the compound co-treated with diisobutyl phthalate co-treated with butylbenzyl phthalate] results in increased expression of CCL7 mRNA (PMID 40323316)
- [diethyl phthalate co-treated with Diethylhexyl Phthalate co-treated with diisononyl phthalate co-treated with the compound co-treated with diisobutyl phthalate co-treated with butylbenzyl phthalate] results in increased expression of CCN1 mRNA (PMID 40323316)
- [diethyl phthalate co-treated with Diethylhexyl Phthalate co-treated with diisononyl phthalate co-treated with the compound co-treated with diisobutyl phthalate co-treated with butylbenzyl phthalate] affects the expression of CCN4 mRNA (PMID 39150890)
- [diethyl phthalate co-treated with the compound co-treated with diisobutyl phthalate co-treated with Diethylhexyl Phthalate co-treated with butylbenzyl phthalate co-treated with diisononyl phthalate] results in decreased expression of CCND2 mRNA (PMID 39947446)
- [diethyl phthalate co-treated with Diethylhexyl Phthalate co-treated with the compound co-treated with diisononyl phthalate co-treated with diisobutyl phthalate co-treated with butylbenzyl phthalate] results in decreased expression of CCND2 mRNA (PMID 28013214)
- [Diethylhexyl Phthalate co-treated with the compound co-treated with butylbenzyl phthalate co-treated with 4-nonylphenol co-treated with 4-tert-octylphenol] results in decreased expression of CCT2 mRNA (PMID 30698749)
- the compound affects the expression of and affects the localization of CD36 protein (PMID 36736749)
- [diethyl phthalate co-treated with Diethylhexyl Phthalate co-treated with diisononyl phthalate co-treated with the compound co-treated with diisobutyl phthalate co-treated with butylbenzyl phthalate] results in increased expression of CD36 mRNA (PMID 39150890)
- [diethyl phthalate co-treated with Diethylhexyl Phthalate co-treated with the compound co-treated with diisobutyl phthalate co-treated with diisononyl phthalate co-treated with butylbenzyl phthalate] results in decreased secretion of CD93 protein (PMID 38954831)
- [diethyl phthalate co-treated with Diethylhexyl Phthalate co-treated with diisononyl phthalate co-treated with the compound co-treated with diisobutyl phthalate co-treated with butylbenzyl phthalate] affects the expression of CD93 mRNA (PMID 39150890)
- [bisphenol A co-treated with Diethylhexyl Phthalate co-treated with diethyl phthalate co-treated with diisononyl phthalate co-treated with di-n-octyl phthalate co-treated with the compound co-treated with butylbenzyl phthalate co-treated with diisodecyl phthalate] results in decreased expression of CDH1 protein (PMID 37364641)
- ginsenoside Rg1 inhibits the reaction [the compound results in decreased expression of CDH1 mRNA] (PMID 33331133)
- ginsenoside Rg1 inhibits the reaction [the compound results in decreased expression of CDH1 protein] (PMID 33331133)
- [diethyl phthalate co-treated with Diethylhexyl Phthalate co-treated with diisononyl phthalate co-treated with the compound co-treated with diisobutyl phthalate co-treated with butylbenzyl phthalate] affects the expression of CDHR1 mRNA (PMID 39150890)
- [diethyl phthalate co-treated with Diethylhexyl Phthalate co-treated with diisononyl phthalate co-treated with the compound co-treated with diisobutyl phthalate co-treated with butylbenzyl phthalate] affects the expression of CDK5R1 mRNA (PMID 39150890)
- [diethyl phthalate co-treated with the compound co-treated with diisobutyl phthalate co-treated with Diethylhexyl Phthalate co-treated with butylbenzyl phthalate co-treated with diisononyl phthalate] results in decreased expression of CDKN1A mRNA (PMID 39947446)
- [diethyl phthalate co-treated with Diethylhexyl Phthalate co-treated with the compound co-treated with diisononyl phthalate co-treated with diisobutyl phthalate co-treated with butylbenzyl phthalate] inhibits the reaction [CGA protein results in increased expression of CDKN1A mRNA] (PMID 33316053)
- [diethyl phthalate co-treated with the compound co-treated with Diethylhexyl Phthalate co-treated with butylbenzyl phthalate co-treated with diisobutyl phthalate co-treated with diisononyl phthalate] results in decreased expression of CDKN1B mRNA (PMID 37839492)
- [diethyl phthalate co-treated with Diethylhexyl Phthalate co-treated with diisononyl phthalate co-treated with the compound co-treated with diisobutyl phthalate co-treated with butylbenzyl phthalate] affects the expression of CDKN1C mRNA (PMID 39150890)
- [diethyl phthalate co-treated with Diethylhexyl Phthalate co-treated with the compound co-treated with diisononyl phthalate co-treated with diisobutyl phthalate co-treated with butylbenzyl phthalate] results in increased expression of CDKN2A mRNA (PMID 28013214)
- [diethyl phthalate co-treated with Diethylhexyl Phthalate co-treated with diisononyl phthalate co-treated with the compound co-treated with diisobutyl phthalate co-treated with butylbenzyl phthalate] affects the expression of CDO1 mRNA (PMID 39150890)
- [diethyl phthalate co-treated with the compound co-treated with diisobutyl phthalate co-treated with Diethylhexyl Phthalate co-treated with butylbenzyl phthalate co-treated with diisononyl phthalate] results in increased expression of CEBPA mRNA (PMID 37021957)
- [the compound co-treated with Nanotubes, Carbon] results in increased expression of CELA2A protein (PMID 34864091)
- [diethyl phthalate co-treated with Diethylhexyl Phthalate co-treated with diisononyl phthalate co-treated with the compound co-treated with diisobutyl phthalate co-treated with butylbenzyl phthalate] affects the expression of CENPM mRNA (PMID 39150890)
- [diethyl phthalate co-treated with Diethylhexyl Phthalate co-treated with diisononyl phthalate co-treated with the compound co-treated with diisobutyl phthalate co-treated with butylbenzyl phthalate] affects the expression of CERK mRNA (PMID 39150890)
- [diethyl phthalate co-treated with Diethylhexyl Phthalate co-treated with diisononyl phthalate co-treated with the compound co-treated with diisobutyl phthalate co-treated with butylbenzyl phthalate] affects the expression of CFAP299 mRNA (PMID 39150890)
- [diethyl phthalate co-treated with Diethylhexyl Phthalate co-treated with the compound co-treated with diisononyl phthalate co-treated with diisobutyl phthalate co-treated with butylbenzyl phthalate] affects the reaction [CGA protein results in increased expression of EDN2 mRNA] (PMID 33316053)
- [diethyl phthalate co-treated with Diethylhexyl Phthalate co-treated with the compound co-treated with diisononyl phthalate co-treated with diisobutyl phthalate co-treated with butylbenzyl phthalate] affects the reaction [CGA protein results in increased expression of MMP9 mRNA] (PMID 33316053)
- [diethyl phthalate co-treated with Diethylhexyl Phthalate co-treated with the compound co-treated with diisononyl phthalate co-treated with diisobutyl phthalate co-treated with butylbenzyl phthalate] affects the reaction [CGA protein results in increased expression of PGR mRNA] (PMID 33316053)
- [diethyl phthalate co-treated with Diethylhexyl Phthalate co-treated with the compound co-treated with diisononyl phthalate co-treated with diisobutyl phthalate co-treated with butylbenzyl phthalate] affects the reaction [CGA protein results in increased expression of PLAT mRNA] (PMID 33316053)
- [diethyl phthalate co-treated with Diethylhexyl Phthalate co-treated with the compound co-treated with diisononyl phthalate co-treated with diisobutyl phthalate co-treated with butylbenzyl phthalate] inhibits the reaction [CGA protein results in increased expression of IL6 mRNA] (PMID 33316053)
- [diethyl phthalate co-treated with Diethylhexyl Phthalate co-treated with the compound co-treated with diisononyl phthalate co-treated with diisobutyl phthalate co-treated with butylbenzyl phthalate] inhibits the reaction [CGA protein results in increased expression of PTGS2 mRNA] (PMID 33316053)
- [diethyl phthalate co-treated with Diethylhexyl Phthalate co-treated with the compound co-treated with diisononyl phthalate co-treated with diisobutyl phthalate co-treated with butylbenzyl phthalate] inhibits the reaction [CGA protein results in increased expression of SERPINB2 mRNA] (PMID 33316053)
- [diethyl phthalate co-treated with Diethylhexyl Phthalate co-treated with the compound co-treated with diisononyl phthalate co-treated with diisobutyl phthalate co-treated with butylbenzyl phthalate] inhibits the reaction [CGA protein results in increased expression of SERPINE1 mRNA] (PMID 33316053)
- [diethyl phthalate co-treated with Diethylhexyl Phthalate co-treated with the compound co-treated with diisononyl phthalate co-treated with diisobutyl phthalate co-treated with butylbenzyl phthalate] inhibits the reaction [CGA protein results in increased expression of TIMP1 mRNA] (PMID 33316053)
- [diethyl phthalate co-treated with Diethylhexyl Phthalate co-treated with the compound co-treated with diisononyl phthalate co-treated with diisobutyl phthalate co-treated with butylbenzyl phthalate] inhibits the reaction [CGA protein results in increased expression of WNT4 mRNA] (PMID 33316053)
- [diethyl phthalate co-treated with Diethylhexyl Phthalate co-treated with the compound co-treated with diisononyl phthalate co-treated with diisobutyl phthalate co-treated with butylbenzyl phthalate] promotes the reaction [CGA protein results in increased expression of MMP14 mRNA] (PMID 33316053)
- [diethyl phthalate co-treated with Diethylhexyl Phthalate co-treated with the compound co-treated with diisononyl phthalate co-treated with diisobutyl phthalate co-treated with butylbenzyl phthalate] promotes the reaction [CGA protein results in increased expression of MMP16 mRNA] (PMID 33316053)
- [diethyl phthalate co-treated with Diethylhexyl Phthalate co-treated with the compound co-treated with diisononyl phthalate co-treated with diisobutyl phthalate co-treated with butylbenzyl phthalate] promotes the reaction [CGA protein results in increased expression of SLCO2A1 mRNA] (PMID 33316053)
- [diethyl phthalate co-treated with Diethylhexyl Phthalate co-treated with diisononyl phthalate co-treated with the compound co-treated with diisobutyl phthalate co-treated with butylbenzyl phthalate] affects the expression of CLIP3 mRNA (PMID 39150890)
- [diethyl phthalate co-treated with Diethylhexyl Phthalate co-treated with diisononyl phthalate co-treated with the compound co-treated with diisobutyl phthalate co-treated with butylbenzyl phthalate] affects the expression of CMAH mRNA (PMID 39150890)
- [diethyl phthalate co-treated with Diethylhexyl Phthalate co-treated with diisononyl phthalate co-treated with the compound co-treated with diisobutyl phthalate co-treated with butylbenzyl phthalate] affects the expression of CMBL mRNA (PMID 39150890)
- [Diethylhexyl Phthalate co-treated with the compound co-treated with butylbenzyl phthalate co-treated with 4-nonylphenol co-treated with 4-tert-octylphenol] results in increased expression of CNDP2 mRNA (PMID 30698749)
- [diethyl phthalate co-treated with Diethylhexyl Phthalate co-treated with diisononyl phthalate co-treated with the compound co-treated with diisobutyl phthalate co-treated with butylbenzyl phthalate] affects the expression of CNTN2 mRNA (PMID 39150890)
- [diethyl phthalate co-treated with Diethylhexyl Phthalate co-treated with diisononyl phthalate co-treated with the compound co-treated with diisobutyl phthalate co-treated with butylbenzyl phthalate] affects the expression of CNTNAP2 mRNA (PMID 39150890)
- [diethyl phthalate co-treated with Diethylhexyl Phthalate co-treated with diisononyl phthalate co-treated with the compound co-treated with diisobutyl phthalate co-treated with butylbenzyl phthalate] affects the expression of COL10A1 mRNA (PMID 39150890)
- [diethyl phthalate co-treated with Diethylhexyl Phthalate co-treated with the compound co-treated with diisobutyl phthalate co-treated with diisononyl phthalate co-treated with butylbenzyl phthalate] results in decreased secretion of COL18A1 protein (PMID 38954831)
- [diethyl phthalate co-treated with Diethylhexyl Phthalate co-treated with diisononyl phthalate co-treated with the compound co-treated with diisobutyl phthalate co-treated with butylbenzyl phthalate] affects the expression of COL1A1 mRNA (PMID 39150890)
- [diethyl phthalate co-treated with Diethylhexyl Phthalate co-treated with diisononyl phthalate co-treated with the compound co-treated with diisobutyl phthalate co-treated with butylbenzyl phthalate] affects the expression of COL3A1 mRNA (PMID 39150890)
- [the compound co-treated with Nanotubes, Carbon] results in decreased expression of COL6A1 protein (PMID 34864091)
- [diethyl phthalate co-treated with Diethylhexyl Phthalate co-treated with diisononyl phthalate co-treated with the compound co-treated with diisobutyl phthalate co-treated with butylbenzyl phthalate] affects the expression of COL6A1 mRNA (PMID 39150890)
- [diethyl phthalate co-treated with Diethylhexyl Phthalate co-treated with diisononyl phthalate co-treated with the compound co-treated with diisobutyl phthalate co-treated with butylbenzyl phthalate] affects the expression of COL6A2 mRNA (PMID 39150890)
- [the compound co-treated with Nanotubes, Carbon] results in decreased expression of COL6A3 protein (PMID 34864091)
- [diethyl phthalate co-treated with Diethylhexyl Phthalate co-treated with diisononyl phthalate co-treated with the compound co-treated with diisobutyl phthalate co-treated with butylbenzyl phthalate] affects the expression of COL8A1 mRNA (PMID 39150890)
- [diethyl phthalate co-treated with Diethylhexyl Phthalate co-treated with diisononyl phthalate co-treated with the compound co-treated with diisobutyl phthalate co-treated with butylbenzyl phthalate] affects the expression of COMT mRNA (PMID 39150890)
- Melatonin inhibits the reaction [the compound results in decreased expression of COX4I1 protein] (PMID 30910607)
- NFE2L2 protein affects the reaction [the compound results in decreased expression of COX4I1 protein] (PMID 30910607)
- [the compound co-treated with Nanotubes, Carbon] results in decreased expression of CP protein (PMID 34864091)
- [diethyl phthalate co-treated with Diethylhexyl Phthalate co-treated with diisononyl phthalate co-treated with the compound co-treated with diisobutyl phthalate co-treated with butylbenzyl phthalate] affects the expression of CPNE8 mRNA (PMID 39150890)
- [bisphenol A co-treated with Diethylhexyl Phthalate co-treated with the compound co-treated with butylbenzyl phthalate co-treated with diethyl phthalate co-treated with di-n-octyl phthalate co-treated with diisodecyl phthalate co-treated with diisononyl phthalate] results in decreased expression of CPT1A mRNA (PMID 35739755)
- [the compound co-treated with Nanotubes, Carbon] results in increased expression of CPT1A protein (PMID 38285958)
- [bisphenol A co-treated with Diethylhexyl Phthalate co-treated with the compound co-treated with butylbenzyl phthalate co-treated with diethyl phthalate co-treated with di-n-octyl phthalate co-treated with diisodecyl phthalate co-treated with diisononyl phthalate] results in decreased expression of CPT1B mRNA (PMID 35739755)
- [bisphenol A co-treated with Diethylhexyl Phthalate co-treated with the compound co-treated with butylbenzyl phthalate co-treated with diethyl phthalate co-treated with di-n-octyl phthalate co-treated with diisodecyl phthalate co-treated with diisononyl phthalate] results in decreased expression of CPT2 mRNA (PMID 35739755)
- [diethyl phthalate co-treated with Diethylhexyl Phthalate co-treated with diisononyl phthalate co-treated with the compound co-treated with diisobutyl phthalate co-treated with butylbenzyl phthalate] affects the expression of CPZ mRNA (PMID 39150890)
- [alpha-Tocopherol co-treated with Nimodipine] inhibits the reaction [the compound results in decreased phosphorylation of CREB1 protein] (PMID 30776390)
- ginsenoside Rg1 inhibits the reaction [the compound results in decreased expression of CREB1 protein] (PMID 33331133)
- Nimodipine inhibits the reaction [the compound results in decreased phosphorylation of CREB1 protein] (PMID 30776390)
- [diethyl phthalate co-treated with Diethylhexyl Phthalate co-treated with diisononyl phthalate co-treated with the compound co-treated with diisobutyl phthalate co-treated with butylbenzyl phthalate] affects the expression of CREG1 mRNA (PMID 39150890)
- [diethyl phthalate co-treated with the compound co-treated with butylbenzyl phthalate co-treated with diisodecyl phthalate co-treated with bis(2-propylheptyl)phthalate co-treated with bisphenol A co-treated with 3,5,6-trichloro-2-pyridinol co-treated with 3-phenoxybenzoic acid co-treated with Dichlorodiphenyl Dichloroethylene] results in increased expression of CRH mRNA (PMID 32518293)
- [diethyl phthalate co-treated with the compound co-treated with butylbenzyl phthalate co-treated with diisodecyl phthalate co-treated with bis(2-propylheptyl)phthalate co-treated with bisphenol A co-treated with 3,5,6-trichloro-2-pyridinol co-treated with 3-phenoxybenzoic acid co-treated with Dichlorodiphenyl Dichloroethylene] results in decreased expression of CRHR1 mRNA (PMID 32518293)
- [diethyl phthalate co-treated with Diethylhexyl Phthalate co-treated with the compound co-treated with diisobutyl phthalate co-treated with diisononyl phthalate co-treated with butylbenzyl phthalate] results in increased expression of CRP protein (PMID 38954831)
- [diethyl phthalate co-treated with Diethylhexyl Phthalate co-treated with the compound co-treated with diisobutyl phthalate co-treated with diisononyl phthalate co-treated with butylbenzyl phthalate] affects the expression of and affects the secretion of CSF1 protein (PMID 38954831)
- [diethyl phthalate co-treated with Diethylhexyl Phthalate co-treated with diisononyl phthalate co-treated with the compound co-treated with diisobutyl phthalate co-treated with butylbenzyl phthalate] affects the expression of CSRNP1 mRNA (PMID 39150890)
- [diethyl phthalate co-treated with Diethylhexyl Phthalate co-treated with diisononyl phthalate co-treated with the compound co-treated with diisobutyl phthalate co-treated with butylbenzyl phthalate] results in increased phosphorylation of CTNNB1 protein (PMID 40323316)
- [bisphenol A co-treated with Diethylhexyl Phthalate co-treated with the compound co-treated with butylbenzyl phthalate co-treated with diethyl phthalate co-treated with di-n-octyl phthalate co-treated with diisodecyl phthalate co-treated with diisononyl phthalate] results in increased expression of CXCL1 mRNA (PMID 35739755)
- [diethyl phthalate co-treated with Diethylhexyl Phthalate co-treated with the compound co-treated with diisobutyl phthalate co-treated with diisononyl phthalate co-treated with butylbenzyl phthalate] affects the expression of and affects the secretion of CXCL12 protein (PMID 38954831)
- [diethyl phthalate co-treated with Diethylhexyl Phthalate co-treated with the compound co-treated with diisobutyl phthalate co-treated with diisononyl phthalate co-treated with butylbenzyl phthalate] affects the expression of and affects the secretion of CXCL13 protein (PMID 38954831)
- [diethyl phthalate co-treated with Diethylhexyl Phthalate co-treated with diisononyl phthalate co-treated with the compound co-treated with diisobutyl phthalate co-treated with butylbenzyl phthalate] affects the expression of CXCL5 mRNA (PMID 39150890)
- [diethyl phthalate co-treated with Diethylhexyl Phthalate co-treated with diisononyl phthalate co-treated with the compound co-treated with diisobutyl phthalate co-treated with butylbenzyl phthalate] affects the expression of CYB5A mRNA (PMID 39150890)
- [bisphenol A co-treated with Diethylhexyl Phthalate co-treated with the compound co-treated with butylbenzyl phthalate co-treated with diethyl phthalate co-treated with di-n-octyl phthalate co-treated with diisodecyl phthalate co-treated with diisononyl phthalate] results in increased expression of CYBA mRNA (PMID 35739755)
- [bisphenol A co-treated with Diethylhexyl Phthalate co-treated with the compound co-treated with butylbenzyl phthalate co-treated with diethyl phthalate co-treated with di-n-octyl phthalate co-treated with diisodecyl phthalate co-treated with diisononyl phthalate] results in increased expression of CYBB mRNA (PMID 35739755)
- [bisphenol A co-treated with Diethylhexyl Phthalate co-treated with the compound co-treated with butylbenzyl phthalate co-treated with diethyl phthalate co-treated with di-n-octyl phthalate co-treated with diisodecyl phthalate co-treated with diisononyl phthalate] results in increased expression of CYCS protein (PMID 35739755)
- [Diethylhexyl Phthalate co-treated with the compound co-treated with butylbenzyl phthalate co-treated with 4-nonylphenol co-treated with 4-tert-octylphenol] results in decreased expression of CYP11A1 mRNA (PMID 28611354, 29029336)
- [Diethylhexyl Phthalate co-treated with the compound co-treated with diethyl phthalate co-treated with diisobutyl phthalate co-treated with butylbenzyl phthalate co-treated with diisononyl phthalate] results in decreased expression of CYP11A1 mRNA (PMID 30802670)
- [Diethylhexyl Phthalate co-treated with diethyl phthalate co-treated with the compound co-treated with butylbenzyl phthalate co-treated with diisononyl phthalate co-treated with diisobutyl phthalate] results in decreased expression of CYP11A1 mRNA (PMID 34597818)
- [diethyl phthalate co-treated with the compound co-treated with butylbenzyl phthalate co-treated with diisodecyl phthalate co-treated with bis(2-propylheptyl)phthalate co-treated with bisphenol A co-treated with 3,5,6-trichloro-2-pyridinol co-treated with 3-phenoxybenzoic acid co-treated with Dichlorodiphenyl Dichloroethylene] results in decreased expression of CYP11A1 mRNA (PMID 32518293)

Compound: Dibutyl Phthalate (MeSH D003993)
